Pathway figure: Normal, physiological insulin signaling transduction (left) and an altered pathway following insulin withdrawal (right) in adult hippocampal neural stem cells
Paper: Interplay between autophagy and programmed cell death in mammalian neural stem cells. Kyung Min Chung, et al. BMB Rep. 2013 Aug;46(8):383-390. PMC4133905, Fig. 2
Text mining of the figure suggests these Homo sapiens genes: GSK3B, PIK3CD, GSK3A, PIK3CB, MTOR, PIK3R5, PIK3CG, TSC1, TSC2, AKT1, PIK3R4, PIK3CA, PIK3R6, AKT2, AKT3, PIK3R3

Caption: A normal, physiological insulin signaling transduction (left) and an altered pathway following insulin withdrawal (right) in adult hippocampal neural stem cells. Insulin signaling enhances cell survival through activation of PI3K and Akt, which inhibit GSK3 and disinhibiting mTOR at normal state. In contrast, insulin withdrawal leads to inactivation of PI3K and Akt, and subsequent disinhibition of GSK-3 and inhibition of mTOR, triggering autophagy induction.
